MNXR137071: 2-Oxopentanoic acid transport via proton symport

Reaction: PMF [side 1] + 2-oxopentanoate [side 1] = PMF [side 2] + 2-oxopentanoate [side 2]
Mass and charge balanced. Transport between compartments.
Compounds:
- PMF (MNXM01; mnx:PMF), H, charge 1, SMILES [H+]
- 2-oxopentanoate (MNXM4302; chebi:28644), C5H7O3, charge -1, SMILES CCCC(=O)C(=O)[O-]

The same reaction in each source database:
- ModelSEED rxn12550 (2-Oxopentanoic acid transport via proton symport): H+ [outside] + 2-Oxovalerate [outside] = H+ [inside] + 2-Oxovalerate [inside]
